3-Hydroxy-cis,cis-muconate
KEGG compound C03676
Also called: (2E,4Z)-3-Hydroxyhexa-2,4-dienedioic acid

Properties
- Formula: C6H6O5
- Exact mass: 158.0215
- Mol weight: 158.11

Reactions
- 2-Maleylacetate <=> 3-Hydroxy-cis,cis-muconate (R03892)
- Benzene-1,2,4-triol + Oxygen <=> 3-Hydroxy-cis,cis-muconate (R04061, EC 1.13.11.37)

Pathways
- Benzoate degradation (map00362)
- Metabolic pathways (map01100)
- Microbial metabolism in diverse environments (map01120)

Classification
- Lipids > FA  Fatty acyls > FA01 Fatty Acids and Conjugates > FA0117 Dicarboxylic acids

Cross-references
- PubChem: 6451
- LIPIDMAPS: LMFA01170071
- NIKKAJI: J2.366.163B
